One subsystem of iECP_1309, a genome-scale metabolic model of Escherichia coli 536: 14 reactions and 21 genes.

1. Fumarate reductase, EC 1.3.99.1
   2-Demethylmenaquinol 8 + Fumarate => 2-Demethylmenaquinone 8 + Succinate  (cytosol)
   Genes: ECP_4397 and ECP_4398 and ECP_4399 and ECP_4400

2. Succinyl-CoA synthetase (ADP-forming), EC 6.2.1.5
   ATP + CoA + Succinate <=> ADP + Phosphate + Succinyl-CoA  (cytosol)
   Genes: ECP_0739 and ECP_0740

3. Fumarase, EC 4.2.1.2
   Fumarate + H2O <=> L-Malate  (cytosol)
   Genes: ECP_1556 or ECP_1555

4. Malate oxidase, EC 1.1.5.4
   L-Malate + O2 <=> Hydrogen peroxide + Oxaloacetate  (cytosol)

5. Citrate synthase, EC 2.3.3.16, 2.3.3.1, 2.3.3.3
   Acetyl-CoA + H2O + Oxaloacetate => Citrate + CoA + H+  (cytosol)
   Genes: ECP_0731

6. Aconitase (half-reaction A, Citrate hydro-lyase), EC 4.2.1.3
   Citrate <=> Cis-Aconitate + H2O  (cytosol)
   Genes: ECP_0125 or ECP_1329

7. Aconitase (half-reaction B, Isocitrate hydro-lyase), EC 4.2.1.3
   Cis-Aconitate + H2O <=> Isocitrate  (cytosol)
   Genes: ECP_0125 or ECP_1329

8. Isocitrate dehydrogenase (NADP), EC 1.1.1.42
   Isocitrate + NADP+ <=> 2-Oxoglutarate + CO2 + NADPH  (cytosol)
   Genes: ECP_1131

9. 2-Oxogluterate dehydrogenase, EC 1.2.1.52, 2.3.1.61, 1.8.1.4, 1.2.4.2
   2-Oxoglutarate + CoA + NAD+ => CO2 + NADH + Succinyl-CoA  (cytosol)
   Genes: ECP_0123 and ECP_0737 and ECP_0738

10. Citrate lyase, EC 4.1.3.6
   Citrate => Acetate + Oxaloacetate  (cytosol)
   Genes: (ECP_0646 and ECP_0647 and ECP_0648) and ECP_0645

11. Malate dehydrogenase, EC 1.1.1.37, 1.1.1.299
   L-Malate + NAD+ <=> H+ + NADH + Oxaloacetate  (cytosol)
   Genes: ECP_3319

12. Malate dehydrogenase (ubiquinone 8 as acceptor)
   L-Malate + Ubiquinone-8 => Oxaloacetate + Ubiquinol-8  (cytosol)
   Genes: ECP_2252

13. Malate dehydrogenase (menaquinone 8 as acceptor)
   L-Malate + Menaquinone 8 => Menaquinol 8 + Oxaloacetate  (cytosol)
   Genes: ECP_2252

14. Fumarate reductase
   Fumarate + Menaquinol 8 => Menaquinone 8 + Succinate  (cytosol)
   Genes: ECP_4397 and ECP_4398 and ECP_4399 and ECP_4400

Subsystem: Citric Acid Cycle